Relations of Homo sapiens SLC1A6 in Recon X, through Pathway Commons
The pairs below are inferred automatically from reactions and complexes. Any citations are for those, not for the pair itself.

SLC1A6 catalyses a step that follows the step catalysed by ATP1A1 [PMID 2430951, 2477373, 2559024, 2838329, 7521911, 7791878 and 18 more]; ATP1A2 [PMID 2430951, 2477373, 2559024, 2838329, 7521911, 7791878 and 18 more]; ATP1A3 [PMID 2430951, 2477373, 2559024, 2838329, 7521911, 7791878 and 18 more]; ATP1A4 [PMID 2430951, 2477373, 2559024, 2838329, 7521911, 7791878 and 18 more]; ATP1B1 [PMID 2430951, 2477373, 2559024, 2838329, 7521911, 7791878 and 18 more]; ATP1B2 [PMID 2430951, 2477373, 2559024, 2838329, 7521911, 7791878 and 18 more]; ATP1B3 [PMID 2430951, 2477373, 2559024, 2838329, 7521911, 7791878 and 18 more]; ATP1B4 [PMID 8833915, 9159180, 10456317, 14530974]; ATP4A [PMID 1656976, 2160952, 7521911, 7791878, 7859077, 7900835 and 6 more]; ATP4B [PMID 1656976, 2160952, 7521911, 7791878, 7859077, 7900835 and 6 more]; CFAP410 [PMID 1968061, 14530974]; GGH [PMID 2867095, 9614206, 11375437, 14530974]; MARK1 [PMID 1968061, 14530974]; PFKL [PMID 1968061, 14530974]; PFKM [PMID 1968061, 14530974]; PFKP [PMID 1968061, 14530974]; SLC12A1 [PMID 7521911, 7629105, 7791878, 7859077, 8640224, 9108121 and 7 more]; SLC12A4 [PMID 8663127, 10187864, 10347194, 10600773, 12657561, 12739168 and 2 more]; SLC12A5 [PMID 8663127, 10187864, 10347194, 10600773, 12657561, 12739168 and 2 more]; SLC12A6 [PMID 8663127, 10187864, 10347194, 10600773, 12657561, 12739168 and 2 more]; SLC12A7 [PMID 8663127, 10187864, 10347194, 10600773, 12657561, 12739168 and 2 more]; SLC13A1 [PMID 10811962, 11161786, 14530974]; SLC13A2 [PMID 8946005, 8967342, 12177002, 12445824, 14530974]; SLC13A3 [PMID 10099705, 10794676, 14530974]; SLC13A4 [PMID 10535998, 14530974, 15607730].
SLC1A6 catalyses a step that follows the step catalysed by SLC13A5 [PMID 8946005, 8967342, 12177002, 12445824, 14530974]; SLC17A1 [PMID 8815811, 12750889, 12759754, 12811560, 14530974]; SLC17A2 [PMID 8815811, 12750889, 12759754, 12811560, 14530974]; SLC17A3 [PMID 8815811, 12750889, 12759754, 12811560, 14530974]; SLC17A4 [PMID 8815811, 12750889, 12759754, 12811560, 14530974]; SLC17A6 [PMID 11432869, 12811560, 14530974, 15383652]; SLC17A7 [PMID 11242046, 11432869, 12519779, 12811560, 14530974, 15383652 and 5 more]; SLC17A8 [PMID 11432869, 12811560, 14530974, 15383652]; SLC20A1 [PMID 8815811, 12750889, 12759754, 12811560, 14530974]; SLC23A1 [PMID 10471399, 10556483, 10556521, 10631088, 14530974, 15705056]; SLC24A2 [PMID 9478004, 10484410, 10662833, 11294880, 12379639, 14530974 and 1 more]; SLC24A3 [PMID 9478004, 10484410, 10662833, 11294880, 12379639, 14530974 and 1 more]; SLC27A2 [PMID 10479480, 12856180, 14530974, 15522816]; SLC27A3 [PMID 9878842, 12856180, 14530974, 15522816]; SLC27A4 [PMID 9878842, 12856180, 14530974, 15522816]; SLC27A5 [PMID 10479480, 12856180, 14530974, 15522816]; SLC34A2 [PMID 8815811, 12750889, 12759754, 12811560, 14530974]; SLC34A3 [PMID 8815811, 12750889, 12759754, 12811560, 14530974]; SLC38A3 [PMID 10823827, 12845534, 14530974, 18195088]; SLC38A5 [PMID 10823827, 12845534, 14530974, 18195088]; SLC3A2 [PMID 7358676, 11242046, 11417227, 14530974, 14770310, 15151999 and 2 more]; SLC4A10 [PMID 14530974, 14722772]; SLC4A7 [PMID 7521911, 7791878, 7859077, 9108121, 9235899, 9651366 and 14 more]; SLC4A8 [PMID 14530974, 14722772]; SLC5A1 [PMID 1372904, 2490366, 7537337, 7789985, 8063771, 8559252 and 9 more].
SLC1A6 catalyses a step that follows the step catalysed by SLC5A10 [PMID 1372904, 1415574, 7537337, 7789985, 8282810, 11133510 and 4 more]; SLC5A11 [PMID 1372904, 7537337, 7789985, 12039040, 12133831, 12748858 and 2 more]; SLC5A12 [PMID 1372904, 1415574, 7537337, 7789985, 8282810, 11133510 and 4 more]; SLC5A2 [PMID 1372904, 1415574, 7537337, 7789985, 8282810, 11133510 and 4 more]; SLC5A3 [PMID 1372904, 1415574, 2490366, 7537337, 7789985, 8063771 and 15 more]; SLC5A5 [PMID 1372904, 2490366, 7537337, 7789985, 8063771, 8559252 and 9 more]; SLC5A7 [PMID 11027560, 11068039, 12675135, 14530974]; SLC5A9 [PMID 1372904, 1415574, 7537337, 7789985, 8282810, 11133510 and 5 more]; SLC6A1 [PMID 12719981, 14530974]; SLC6A11 [PMID 12719981, 14530974]; SLC6A12 [PMID 12719981, 14530974]; SLC6A13 [PMID 12719981, 14530974]; SLC6A2 [PMID 12719981, 14530974]; SLC6A3 [PMID 12719981, 14530974]; SLC6A4 [PMID 12719981, 14530974]; SLC6A5 [PMID 12719981, 14530974]; SLC6A6 [PMID 12719981, 14530974]; SLC6A7 [PMID 12719981, 14530974]; SLC6A8 [PMID 12719981, 14530974]; SLC7A11 [PMID 7358676, 11242046, 11417227, 14530974, 14770310, 15151999 and 2 more]; SLC8A2 [PMID 2484986, 12406570, 14530974]; SLC9A1 [PMID 2536298, 2581505, 7631746, 7759094, 8199403, 8595899 and 4 more]; SLC9A2 [PMID 2536298, 2581505, 7631746, 7759094, 8199403, 8595899 and 4 more]; SLC9A3 [PMID 2536298, 2581505, 7631746, 7759094, 8199403, 8595899 and 4 more]; SLC9A4 [PMID 2536298, 2581505, 7631746, 7759094, 8199403, 8595899 and 4 more].
SLC1A6 catalyses a step that follows the step catalysed by SLC9A7 [PMID 11279194, 14530974, 15522866]; SLC9A8 [PMID 11279194, 14530974, 15522866].
SLC1A6 catalyses a step that precedes the step catalysed by ADSS2 [PMID 1592113, 2004783, 14530974]; ASNS [PMID 2564390, 2886907, 14530974]; ATP1A1 [PMID 2430951, 2477373, 2559024, 2838329, 7521911, 7791878 and 18 more]; ATP1A2 [PMID 2430951, 2477373, 2559024, 2838329, 7521911, 7791878 and 18 more]; ATP1A3 [PMID 2430951, 2477373, 2559024, 2838329, 7521911, 7791878 and 18 more]; ATP1A4 [PMID 2430951, 2477373, 2559024, 2838329, 7521911, 7791878 and 18 more]; ATP1B1 [PMID 2430951, 2477373, 2559024, 2838329, 7521911, 7791878 and 18 more]; ATP1B2 [PMID 2430951, 2477373, 2559024, 2838329, 7521911, 7791878 and 18 more]; ATP1B3 [PMID 2430951, 2477373, 2559024, 2838329, 7521911, 7791878 and 18 more]; ATP1B4 [PMID 8833915, 9159180, 10456317, 14530974]; ATP4A [PMID 1656976, 2160952, 7521911, 7791878, 7859077, 7900835 and 6 more]; ATP4B [PMID 1656976, 2160952, 7521911, 7791878, 7859077, 7900835 and 6 more]; BCAT1 [PMID 6933702, 9165094, 14530974]; CAD [PMID 19472, 2565865, 8619816, 14530974]; FPGS [PMID 1409616, 8662720, 10777604, 11242046, 14530974, 16116111 and 1 more]; GAD1 [PMID 1924293, 8088791, 10673368, 11242046, 14530974, 14691540 and 4 more]; GAD2 [PMID 1924293, 8088791, 10673368, 11242046, 14530974, 14691540 and 4 more]; GCLC [PMID 7826375, 9675072, 10515893, 10733484, 11242046, 12663448 and 4 more]; GCLM [PMID 7826375, 9675072, 10515893, 10733484, 11242046, 12663448 and 4 more]; GLUL [PMID 8551033, 9359847, 11242046, 14530974, 16116111, 16267323 and 3 more]; GOT1 [PMID 2225456, 3346220, 6930651, 7113743, 7460273, 14530974 and 2 more]; GPT [PMID 1931970, 9119391, 11242046, 11863375, 14530974, 16116111 and 1 more]; GPT2 [PMID 11863375, 14530974]; HIBCH [PMID 1968061, 14530974]; KYAT1 [PMID 8908429, 10559215, 10756023, 14530974].
SLC1A6 catalyses a step that precedes the step catalysed by LGSN [PMID 14530974]; NME1 [PMID 1968061, 3511062, 14530974]; NME1-NME2 [PMID 1968061, 3511062, 14530974]; NME2 [PMID 1968061, 3511062, 14530974]; NME3 [PMID 1968061, 3511062, 14530974]; NME4 [PMID 1968061, 3511062, 14530974]; NME5 [PMID 1968061, 3511062, 14530974]; NME6 [PMID 1968061, 3511062, 14530974]; NME7 [PMID 1968061, 3511062, 14530974]; PAICS [PMID 2253271, 14530974]; PKLR [PMID 1968061, 3511062, 14530974]; PKM [PMID 1968061, 3511062, 14530974]; PSAT1 [PMID 11242046, 12633500, 14530974, 16116111, 24578174]; SLC12A1 [PMID 7521911, 7629105, 7791878, 7859077, 8640224, 9108121 and 9 more]; SLC12A4 [PMID 8663127, 10187864, 10347194, 10600773, 12657561, 12739168 and 2 more]; SLC12A5 [PMID 8663127, 10187864, 10347194, 10600773, 12657561, 12739168 and 2 more]; SLC12A6 [PMID 8663127, 10187864, 10347194, 10600773, 12657561, 12739168 and 2 more]; SLC12A7 [PMID 8663127, 10187864, 10347194, 10600773, 12657561, 12739168 and 2 more]; SLC13A1 [PMID 10811962, 11161786, 14530974]; SLC13A2 [PMID 8946005, 8967342, 12177002, 12445824, 14530974]; SLC13A3 [PMID 10099705, 10794676, 14530974]; SLC13A4 [PMID 10535998, 14530974, 15607730]; SLC13A5 [PMID 8946005, 8967342, 12177002, 12445824, 14530974]; SLC17A1 [PMID 8815811, 12750889, 12759754, 12811560, 14530974]; SLC17A2 [PMID 8815811, 12750889, 12759754, 12811560, 14530974].
SLC1A6 catalyses a step that precedes the step catalysed by SLC17A3 [PMID 7521911, 7791878, 7859077, 8815811, 9108121, 11242046 and 7 more]; SLC17A4 [PMID 8815811, 12750889, 12759754, 12811560, 14530974]; SLC17A6 [PMID 8632143, 11242046, 11432869, 11698620, 12151341, 12811560 and 4 more]; SLC17A7 [PMID 8632143, 11001057, 11242046, 11432869, 11698620, 12151341 and 6 more]; SLC17A8 [PMID 8632143, 11242046, 11432869, 11698620, 12151341, 12811560 and 5 more]; SLC20A1 [PMID 8815811, 12750889, 12759754, 12811560, 14530974]; SLC23A1 [PMID 10471399, 10556483, 10556521, 10631088, 14530974, 15705056]; SLC24A2 [PMID 9478004, 10484410, 10662833, 11294880, 12379639, 14530974 and 1 more]; SLC24A3 [PMID 9478004, 10484410, 10662833, 11294880, 12379639, 14530974 and 1 more]; SLC25A12 [PMID 10369257, 10642534, 11242046, 11566871, 12602510, 14530974 and 7 more]; SLC25A13 [PMID 10369257, 10642534, 11242046, 11566871, 12602510, 14530974 and 7 more]; SLC25A18 [PMID 11242046, 11897791, 14530974, 14598172, 15592994, 16116111 and 2 more]; SLC25A22 [PMID 11242046, 11897791, 14530974, 14598172, 15592994, 16116111 and 2 more]; SLC27A2 [PMID 10479480, 12856180, 14530974, 15522816]; SLC27A3 [PMID 9878842, 12856180, 14530974, 15522816]; SLC27A4 [PMID 9878842, 12856180, 14530974, 15522816]; SLC27A5 [PMID 10479480, 12856180, 14530974, 15522816]; SLC34A2 [PMID 8815811, 12750889, 12759754, 12811560, 14530974]; SLC34A3 [PMID 8815811, 12750889, 12759754, 12811560, 14530974]; SLC38A3 [PMID 10823827, 12845534, 14530974, 18195088]; SLC38A5 [PMID 10823827, 12845534, 14530974, 18195088]; SLC3A2 [PMID 7358676, 11242046, 11417227, 14530974, 14770310, 15151999 and 2 more]; SLC4A10 [PMID 14530974, 14722772]; SLC4A7 [PMID 7521911, 7791878, 7859077, 9108121, 9235899, 9651366 and 14 more]; SLC4A8 [PMID 14530974, 14722772].
SLC1A6 catalyses a step that precedes the step catalysed by SLC5A1 [PMID 1372904, 2490366, 7537337, 7789985, 8063771, 8559252 and 9 more]; SLC5A10 [PMID 1372904, 1415574, 7537337, 7789985, 8282810, 11133510 and 4 more]; SLC5A11 [PMID 1372904, 7537337, 7789985, 12039040, 12133831, 12748858 and 2 more]; SLC5A12 [PMID 1372904, 1415574, 7537337, 7789985, 8282810, 11133510 and 4 more]; SLC5A2 [PMID 1372904, 1415574, 7537337, 7789985, 8282810, 11133510 and 4 more]; SLC5A3 [PMID 1372904, 1415574, 2490366, 7537337, 7789985, 8063771 and 15 more]; SLC5A5 [PMID 1372904, 2490366, 7537337, 7789985, 8063771, 8559252 and 9 more]; SLC5A7 [PMID 11027560, 11068039, 12675135, 14530974]; SLC5A9 [PMID 1372904, 1415574, 7537337, 7789985, 8282810, 11133510 and 5 more]; SLC6A1 [PMID 12719981, 14530974]; SLC6A11 [PMID 12719981, 14530974]; SLC6A12 [PMID 12719981, 14530974]; SLC6A13 [PMID 12719981, 14530974]; SLC6A2 [PMID 12719981, 14530974]; SLC6A3 [PMID 12719981, 14530974]; SLC6A4 [PMID 12719981, 14530974]; SLC6A5 [PMID 12719981, 14530974]; SLC6A6 [PMID 8010975, 12719981, 14530974]; SLC6A7 [PMID 12719981, 14530974]; SLC6A8 [PMID 12719981, 14530974]; SLC7A11 [PMID 7358676, 11242046, 11417227, 14530974, 14770310, 15151999 and 2 more]; SLC8A2 [PMID 2484986, 12406570, 14530974]; SLC9A1 [PMID 2536298, 2581505, 7631746, 7759094, 8199403, 8595899 and 4 more]; SLC9A2 [PMID 2536298, 2581505, 7631746, 7759094, 8199403, 8595899 and 4 more]; SLC9A3 [PMID 2536298, 2581505, 7631746, 7759094, 8199403, 8595899 and 4 more].
SLC1A6 catalyses a step that precedes the step catalysed by SLC9A4 [PMID 2536298, 2581505, 7631746, 7759094, 8199403, 8595899 and 4 more]; SLC9A7 [PMID 7521911, 7791878, 7859077, 9108121, 11242046, 11279194 and 5 more]; SLC9A8 [PMID 7521911, 7791878, 7859077, 9108121, 11242046, 11279194 and 4 more].
SLC1A6 controls transport of the chemical D-aspartate(1-) [PMID 14530974]; L-aspartate(1-) [PMID 7521911, 7791878, 7859077, 9108121, 14530974, 16116111]; L-glutamate(1-) [PMID 7521911, 7791878, 7859077, 9108121, 11242046, 14530974 and 2 more]; Sodium [PMID 14530974]; potassium(1+) [PMID 7521911, 7791878, 7859077, 9108121, 11242046, 14530974 and 2 more].